Reaction: Malonyl-[acyl-carrier protein] + Hexanoyl-[acp] <-> CO2 + Holo-[acyl-carrier protein] + 3-Oxooctanoyl-[acp] (SABIO-RK)

Homo sapiens: beta-ketoacyl-acyl-carrier-protein synthase I (EC 2.3.1.41), OXSM (Q9NWU1). Source: Cloning, expression, and characterization of the human mitochondrial beta-ketoacyl synthase. Complementation of the yeast CEM1 knock-out strain (PMID 15668256).
  - Malonyl-[acyl-carrier protein] + Hexanoyl-[acp] => CO2 + Holo-[acyl-carrier protein] + 3-Oxooctanoyl-[acp]; rate law Michaelis-Menten; recombinant; pH 6.8, 37 °C; concentration(unknown compound) 2.7e-08 M, Km(Hexanoyl-[acp]) 1.9e-06 ± 1e-07 M, concentration(Hexanoyl-[acp]) 1e-06 to 1e-05 M, kcat/Km(Hexanoyl-[acp]) 0.098 M^-1 s^-1, Vmax 4.017e-06 ± 1.667e-09 mol s^-1 g^-1